PPP1R2 (protein phosphatase 1, regulatory (inhibitor) subunit 2)
Signalling relations curated in SPIKE. Organism: Homo sapiens.

- Member of: PP1 (complex)
- Interacts with: LMTK2 [PMID 12393858]; PPP1CC (IP) [PMID 16189514]; PPP1CB (Y2H) [PMID 17145710, 17353931]